A drug

[Properties]
- Formula: C23H31FO5
- Exact mass: 406.2156
- Mol weight: 406.49

[Efficacy]
- Estuary inducer (veterinary)

This drug is Flurogestone acetate (USAN).
KEGG drug D04235

[Comment]
- Progestin
- Same as: C15432

[Cross-references]
- CAS: 2529-45-5
- PubChem: 47206181
- ChEBI: 79932
- LigandBox: D04235
- NIKKAJI: J7.601E
